Ditiocarb
Bos taurus, Comparative Toxicogenomics Database, MeSH D004050

Ditiocarb analog results in increased expression of mRNA:
- MT1A, MT1E, MT2A (PMID 26961605)

Interactions in context:
- Ditiocarb inhibits the reaction [[cobaltous chloride results in increased expression of and results in increased activity of HMOX1 protein] which results in increased abundance of Peroxides] (PMID 19666846)

Effects on cell and tissue processes:
- Copper Sulfate inhibits the reaction [[[Ditiocarb co-treated with 6-anilino-5,8-quinolinedione] results in decreased trans-synaptic signaling by nitric oxide] which results in decreased positive regulation of relaxation of muscle], in Penis, Muscles (PMID 9630350)
- [[Ditiocarb co-treated with 6-anilino-5,8-quinolinedione] results in decreased trans-synaptic signaling by nitric oxide] which results in decreased positive regulation of relaxation of muscle, in Penis, Muscles (PMID 9630350)
- manganese chloride inhibits the reaction [[[Ditiocarb co-treated with 6-anilino-5,8-quinolinedione] results in decreased trans-synaptic signaling by nitric oxide] which results in decreased positive regulation of relaxation of muscle], in Penis, Muscles (PMID 9630350)
- Mn(III) 5,10,15,20-tetrakis(N-methylpyridinium-2-yl)porphyrin inhibits the reaction [[[Ditiocarb co-treated with 6-anilino-5,8-quinolinedione] results in decreased trans-synaptic signaling by nitric oxide] which results in decreased positive regulation of relaxation of muscle], in Penis, Muscles (PMID 9630350)
- SOD1 protein inhibits the reaction [[[Ditiocarb co-treated with 6-anilino-5,8-quinolinedione] results in decreased trans-synaptic signaling by nitric oxide] which results in decreased positive regulation of relaxation of muscle], in Penis, Muscles (PMID 9630350)
- Copper Sulfate inhibits the reaction [[Ditiocarb co-treated with 6-anilino-5,8-quinolinedione] results in decreased trans-synaptic signaling by nitric oxide], in Penis, Muscles (PMID 9630350)
- [Ditiocarb co-treated with 6-anilino-5,8-quinolinedione] results in decreased trans-synaptic signaling by nitric oxide, in Penis, Muscles (PMID 9630350)
- manganese chloride inhibits the reaction [[Ditiocarb co-treated with 6-anilino-5,8-quinolinedione] results in decreased trans-synaptic signaling by nitric oxide], in Penis, Muscles (PMID 9630350)
- Mn(III) 5,10,15,20-tetrakis(N-methylpyridinium-2-yl)porphyrin inhibits the reaction [[Ditiocarb co-treated with 6-anilino-5,8-quinolinedione] results in decreased trans-synaptic signaling by nitric oxide], in Penis, Muscles (PMID 9630350)
- SOD1 protein inhibits the reaction [[Ditiocarb co-treated with 6-anilino-5,8-quinolinedione] results in decreased trans-synaptic signaling by nitric oxide], in Penis, Muscles (PMID 9630350)
